Organism: Xenopus laevis
Source: PhosphoSitePlus kinase-substrate dataset
Notation: residue and position, then seven residues on each side, with modifiable residues in lower case

Substrates (1):
- cdc25c-b: T48 FSPEQPLtPVTDLAV (in vitro, human kinase); S205 CEMNILGsPISADPP in M-inducer_phosp (in vitro, human kinase); T67 LSTFSGEtPKRCLDL (in vitro, human kinase); S285 NRSRLYRsPsMPEKL in M-inducer_phosp (in vitro, human kinase); T138 LPRLLCStPSFKKTS in M-inducer_phosp (in vitro, human kinase)

Kinase: CDK1 (cyclin-dependent kinase 1 L homeolog)
